PRRX1: pathway-derived functional interactions
Reactome functional interaction network. Organism: Homo sapiens.

PRRX1 is acted on by [expression control] BCL11A, CTBP2, EP300, NANOG, POU5F1, SUZ12, TCF12.